Organism: Geobacillus sp. (strain WCH70)

Member: Phosphomethylpyrimidine synthase, gene thiC (GWCH70_0374), UniProt C5D571, EC 4.1.99.17
  5-amino-1-(5-phospho-beta-D-ribosyl)imidazole + S-adenosyl-L-methionine = 4-amino-2-methyl-5-(phosphooxymethyl)pyrimidine + CO + 5'-deoxyadenosine + formate + L-methionine + 3 H(+) [RHEA:24840]
  Cofactors: [4Fe-4S] cluster
  Evidence for the pathway: by sequence model
Member: Thiazole synthase, gene thiG (GWCH70_0613), UniProt C5D6J1, EC 2.8.1.10
  [ThiS sulfur-carrier protein]-C-terminal-Gly-aminoethanethioate + 2-iminoacetate + 1-deoxy-D-xylulose 5-phosphate = [ThiS sulfur-carrier protein]-C-terminal Gly-Gly + 2-[(2R,5Z)-2-carboxy-4-methylthiazol-5(2H)-ylidene]ethyl phosphate + 2 H2O + H(+) [RHEA:26297]
  Location: Cytoplasm
  Evidence for the pathway: by sequence model
Member: Probable tRNA sulfurtransferase, gene thiI (GWCH70_2718), UniProt C5D693, EC 2.8.1.4
  [ThiI sulfur-carrier protein]-S-sulfanyl-L-cysteine + a uridine in tRNA + 2 reduced [2Fe-2S]-[ferredoxin] + ATP + H(+) = [ThiI sulfur-carrier protein]-L-cysteine + a 4-thiouridine in tRNA + 2 oxidized [2Fe-2S]-[ferredoxin] + AMP + diphosphate [RHEA:24176]
  [ThiS sulfur-carrier protein]-C-terminal Gly-Gly-AMP + S-sulfanyl-L-cysteinyl-[cysteine desulfurase] + AH2 = [ThiS sulfur-carrier protein]-C-terminal-Gly-aminoethanethioate + L-cysteinyl-[cysteine desulfurase] + A + AMP + 2 H(+) [RHEA:43340]
  Location: Cytoplasm
  Evidence for the pathway: by sequence model

Sub-pathway: 4-methyl-5-(2-phosphoethyl)-thiazole from 5-(2-hydroxyethyl)-4-methylthiazole
Step 1 of 1: Hydroxyethylthiazole kinase, gene thiM (GWCH70_1939), UniProt C5D2N0, EC 2.7.1.50
  5-(2-hydroxyethyl)-4-methylthiazole + ATP = 4-methyl-5-(2-phosphooxyethyl)-thiazole + ADP + H(+) [RHEA:24212]
  Cofactors: Mg(2+)
  Function: Catalyzes the phosphorylation of the hydroxyl group of 4-methyl-5-beta-hydroxyethylthiazole (THZ).
  Evidence for the pathway: by sequence model

Pathway: thiamine diphosphate biosynthesis (cofactor biosynthesis) in Geobacillus sp. (strain WCH70).
